Organism: Homo sapiens
Source: CORUM
Cell line: in vitro
Purification: cosedimentation in solution
Reference: PMID 26172301

Subunits (3):
- CCND1 (cyclin D1): G1/S-specific cyclin-D1
- OAZ1 (ornithine decarboxylase antizyme 1): Ornithine decarboxylase antizyme 1
- ODC1 (ornithine decarboxylase 1): Ornithine decarboxylase

Complex: CCND1-OAZ1-ODC1 complex
The authors found that the ODC-AZ-CCND1 ternary complex may exist in equilibrium and that the AZ-mediated degradation of ODC and CCND1 is inhibited by ternary complex formation.
Synonyms: ODC-AZ-CCND1
Functions: protein catabolic process
